TGF beta receptor complex degradation signaling ( TGF-beta_super_family_signaling_pathway(canonical) )
Source: INOH, through Pathway Commons. Organism: Homo sapiens.
Genes (48): ACVR1, ACVR1B, ACVR2A, ACVR2B, ACVRL1, AMHR2, BMPR1A, BMPR1B, BMPR2, PSMA1, PSMA2, PSMA3, PSMA4, PSMA5, PSMA6, PSMA7, PSMB1, PSMB10, PSMB2, PSMB3, PSMB4, PSMB5, PSMB6, PSMB7, PSMB8, PSMB9, PSMC1, PSMC2, PSMC3, PSMC4, PSMC5, PSMD1, PSMD10, PSMD11, PSMD12, PSMD13, PSMD2, PSMD3, PSMD4, PSMD5, PSMD6, PSMD7, PSMD8, PSMD9, SMAD7, SMURF1, TGFBR1, TGFBR2
The pairs below are inferred automatically from reactions and complexes. Any citations are for those, not for the pair itself. Where INOH names a whole class, such as kinases, every member is listed, tested or not.

Binary relations derived from the pathway's reactions:
- Each of PSMA1, PSMA2, PSMA3, PSMA4, PSMA5, PSMA6, PSMA7, PSMB1, PSMB10, PSMB2, PSMB3, PSMB4, PSMB5, PSMB6, PSMB7, PSMB8, PSMB9, PSMC1, PSMC2, PSMC3, PSMC4, PSMC5, PSMD1, PSMD10, PSMD11, PSMD12, PSMD13, PSMD2, PSMD3, PSMD4, PSMD5, PSMD6, PSMD7, PSMD8, PSMD9 changes the state of ACVR1, ACVR1B, ACVRL1, BMPR1A, BMPR1B, TGFBR1 [PMID 11163210, 11278251]; ACVR2A, ACVR2B, AMHR2, BMPR2, TGFBR2 [PMID 11278251].
- SMURF1 changes the state of ACVR1, ACVR1B, ACVR2A, ACVR2B, ACVRL1, AMHR2, BMPR1A, BMPR1B, BMPR2, TGFBR2 [PMID 11278251]; TGFBR1 [PMID 11278251, 15221015].
- Found in complexes with one another: ACVR1, ACVR2A, SMAD7, SMURF1 [PMID 11057902, 11278251, 11752591].
- Found in complexes with one another: ACVR1B, ACVR2B, SMAD7, SMURF1 [PMID 11057902, 11752591].
- Found in complexes with one another: ACVRL1, AMHR2, SMAD7, SMURF1 [PMID 11057902, 11752591].
- Found in complexes with one another: BMPR1A, BMPR2, SMAD7, SMURF1 [PMID 11057902, 11752591, 11784015, 14687659].
- Found in complexes with one another: BMPR1B, SMAD7, SMURF1, TGFBR2 [PMID 11057902, 11163210, 11278251, 11752591, 11784015].
- Found in complexes with one another: ACVR2A, SMAD7, SMURF1, TGFBR1 [PMID 11057902, 11163210, 11278251, 11752591].
- Found in complexes with one another: ACVR1B, ACVR2A [PMID 11752591].
- Found in complexes with one another: ACVR2A, ACVRL1 [PMID 11752591].
- Found in complexes with one another: ACVR2A, BMPR1A [PMID 11752591].
- Found in complexes with one another: ACVR2A, BMPR1B [PMID 11752591].
- Found in complexes with one another: ACVR1, ACVR2B [PMID 11752591].
- Found in complexes with one another: ACVR2B, ACVRL1 [PMID 11752591].
- Found in complexes with one another: ACVR2B, BMPR1A [PMID 11752591].
- Found in complexes with one another: ACVR2B, BMPR1B [PMID 11752591].
- Found in complexes with one another: ACVR2B, TGFBR1 [PMID 11752591].
- Found in complexes with one another: ACVR1, AMHR2 [PMID 11752591].
- Found in complexes with one another: ACVR1B, AMHR2 [PMID 11752591].
- Found in complexes with one another: AMHR2, BMPR1A [PMID 11752591].
- Found in complexes with one another: AMHR2, BMPR1B [PMID 11752591].
- Found in complexes with one another: AMHR2, TGFBR1 [PMID 11752591].
- Found in complexes with one another: ACVR1, BMPR2 [PMID 11752591].
- Found in complexes with one another: ACVR1B, BMPR2 [PMID 11752591].
- Found in complexes with one another: ACVRL1, BMPR2 [PMID 11752591].
- Found in complexes with one another: BMPR1B, BMPR2 [PMID 11752591, 14687659].
- Found in complexes with one another: BMPR2, TGFBR1 [PMID 11752591].
- Found in complexes with one another: ACVR1, TGFBR2 [PMID 11752591].
- Found in complexes with one another: ACVR1B, TGFBR2 [PMID 11752591].
- Found in complexes with one another: ACVRL1, TGFBR2 [PMID 11752591].
- Found in complexes with one another: BMPR1A, TGFBR2 [PMID 11752591].
- Found in complexes with one another: TGFBR1, TGFBR2 [PMID 1333888, 8051105, 8679613, 8774881, 8819159, 9311995 and 14 more].